FOXP3 (forkhead box P3) (part 2 of 2)
Homo sapiens, HTRIdb

Content: experimentally verified transcription factor binding to human genes, grouped by technique and paper

Chromatin Immunoprecipitation coupled with microarray, PMID 20554955, continued:
MCM7 MCMBP MCOLN1 MCOLN2 MCTP1 MCTP2 MCUB MDC1 MDFIC MDGA1 MDH1B MDM2 MDM4 MDS2 ME2 ME3 MED11 MED12L MED13 MED13L MED15 MED20 MED23 MED25 MED7
MEF2A MEF2C MEF2D MEGF11 MEGF9 MELK MEOX1 MESD METAP1 METAP1D METTL14 METTL16 METTL18 METTL21A METTL23 METTL24 METTL8 METTL9 MEX3C MFAP5 MFHAS1 MFSD11 MFSD6 MFSD8 MGAT1
MGAT4A MGAT4EP MGAT5 MGC12916 MGME1 MGST2 MIA2 MIAT MICAL2 MICAL3 MICOS10 MID1IP1 MIDEAS MIEF2 MINDY1 MINDY3 MINK1 MIPEP MIR124-1HG MIR155HG MIR21 MIR22HG MIR3142HG MIR34BHG MIR4435-2HG
MIR646HG MIS18BP1 MITF MIX23 MKI67 MKKS MKLN1 MKNK1 MKRN1 MLIP MLKL MLLT10 MLLT3 MMACHC MMD MMGT1 MMP20 MMP25 MMRN1 MND1 MNDA MNT MNX1 MNX1-AS1 MOB1B
MOB4 MOGAT1 MORF4L1 MOSMO MOXD1 MPRIP MPZL2 MPZL3 MR1 MREG MRFAP1L1 MROCKI MRPL1 MRPL10 MRPL11 MRPL15 MRPL2P1 MRPL30P1 MRPL32 MRPL35P2 MRPL36 MRPL39 MRPL40 MRPL42P3 MRPL44
MRPL47 MRPL48 MRPL53P1 MRPL57P8 MRPS17P1 MRPS17P5 MRPS18B MRPS18CP2 MRPS21P4 MRPS24P1 MRPS27 MRPS31 MRPS31P1 MRPS5 MRPS6P4 MRS2P2 MRTFA MSANTD2 MSGN1 MSH3 MSI2 MSL2 MSL3 MSRA MSS51
MST1L MST1P2 MSX2P1 MTA2 MTA3 MTAP MTCL1 MTCL3 MTDH MTERF4 MTFP1 MTIF3 MTMR6 MTO1 MTR MTSS1 MTURN MTUS1 MTX3 MUC15 MUC4 MUS81 MVB12B MXD1 MXD4
MXI1 MYB MYBBP1A MYBL1 MYC MYCBP2 MYH9 MYL12A MYL12B MYL12BP3 MYLIP MYNN MYO18B MYO1D MYO1E MYO3B MYO5A MYO5C MYOM1 MYOM2 N4BP1 N4BP2 N4BP2L2 NAA25 NAA30
NAA38 NAALADL1 NAB1 NAB2 NABP1 NADK2 NAF1 NAIF1 NALCN NALF1 NANOGP4 NANOGP8 NAP1L4 NAP1L4P1 NAPB NAPEPLD NARS2 NASPP1 NBAS NBDY NBN NBPF1 NBPF11 NBPF12 NBPF14
NBPF15 NBPF18P NBPF9 NBR1 NBR2 NCALD NCAM1 NCAM2 NCAN NCF4 NCK1 NCK2 NCKAP1 NCMAP NCOA1 NCOA2 NCOA3 NCOA4P1 NCOA7 NDC80 NDFIP1 NDFIP2 NDNF NDRG1 NDST4
NDUFA5 NDUFA7 NDUFAF6 NDUFB3 NDUFB5 NDUFB6 NDUFB8 NDUFB9 NDUFS2 NDUFS6 NDUFV2 NEAT1 NEB NECAP2 NEDD4L NEDD9 NEFHP1 NEGR1 NEK1 NEK7 NELL2 NEMF NEO1 NET1 NETO1
NEURL3 NF1 NFAT5 NFATC1 NFATC2 NFATC3 NFE2L2 NFE2L3 NFE2L3P1 NFIA NFIL3 NFKB1 NFKBIA NFKBIE NFKBIL1 NFKBIZ NFRKB NFS1 NFYC NHEJ1 NHLRC1 NHLRC2 NHLRC3 NHP2P1 NHSL1
NIBAN1 NIBAN3 NID1 NID2 NIFK-AS1 NINJ2 NIPAL4 NKAPP1 NKD1 NKIRAS1 NKX2-4 NLGN1 NLK NLN NLRC4 NLRC5 NME2P1 NME7 NMI NMRAL1 NMT2 NMUR2 NOA1 NOAZFP NOD2
NOL10 NOL3 NOL4L NOL8 NOP10 NOP58 NORAD NOS1AP NOSIP NOTCH2 NOTCH2NLA NOX3 NPAS3 NPAS4 NPAT NPC1 NPEPPS NPFF NPIPB2 NPIPB4 NPM1P20 NPNT NR1D1 NR2C2AP NR2F1-AS1
NR3C1 NR3C2 NR4A2 NR4A3 NR5A2 NRDC NREP NRG1 NRG3 NRL NRM NRP1 NRROS NRXN3 NSD2 NSD3 NSF NSFP1 NSL1 NSMAF NSMCE1 NSMCE1-DT NSMCE2 NSMCE3 NSUN5
NSUN5P1 NSUN5P2 NSUN6 NT5C2 NT5E NTRK2 NUAK2 NUCB2 NUDCD1 NUDCD3 NUDT16 NUDT16-DT NUDT3 NUDT4B NUDT6 NUF2 NUGGC NUP107 NUP133 NUP153 NUP160 NUP210L NUP43 NUP50P2 NUSAP1
NUTM1 NVL NXPE3 NYAP2 OAF OAS1 OASL OAT OBI1 OBSCN ODAD2 ODAD4 ODC1 ODF1 ODF2L OGA OGT OIP5 OIP5-AS1 OLIG3 OLMALINC OLR1 OMG OPRM1 OPTN
OR10AA1P OR11I1P OR2A4 OR2AO1P OR2AS1P OR2AS2P OR2B2 OR2T29 OR2T3 OR2T34 OR2T5 OR4A5 OR4A6P OR4D1 OR4D2 OR56B1 OR5B21 OR5BM1P OR5M11 OR5M5P OR6X1 OR7E101P OR7E94P OR8U8 ORC1
ORMDL1 OSBPL10 OSBPL1A OSBPL3 OSBPL6 OSBPL7 OSBPL9 OSGEPL1 OSGIN2 OSR2 OSTCP1 OSTF1 OTOGL OTUB2 OTUD1 OTUD4 OTUD5 OTUD7B OTULIN OTULINL OVOS1P OXCT1 OXNAD1 OXR1 P2RX7
P2RY11 P2RY14 P4HA3 PA2G4 PA2G4P4 PA2G4P6 PAAF1 PABPC1 PABPC1L PABPC1P4 PACC1 PACS1 PAFAH1B1P1 PAFAH1B1P2 PAFAH2 PAG1 PAIP1 PAK1 PAK5 PALD1 PALLD PALM2AKAP2 PANK2 PANK3 PAQR8
PARD3 PARD3B PARP1 PARP16 PARP4 PARP6 PARP8 PARPBP PARVA PASK PATJ PATL2 PAWR PAX8 PAX8-AS1 PBLD PBOV1 PBX2P1 PBX3 PCAT18 PCBP1-AS1 PCBP2 PCCA PCDH15 PCDH17
PCDH9 PCED1B PCF11 PCGEM1 PCGF3 PCGF5 PCK2 PCLO PCMT1 PCMTD1 PCNX1 PCNX2 PCNX3 PCNX4 PCSK5 PCSK6 PCTP PCYOX1 PDCD1LG2 PDCD4 PDCD4-AS1 PDCD6IP PDCL3P2 PDE11A PDE1A
PDE3B PDE4B PDE4D PDE4DIP PDE4DIPP3 PDE6H PDE7A PDE7B PDE7B-AS1 PDE8B PDGFRA PDHX PDIK1L PDK1 PDK2 PDLIM1 PDLIM1P1 PDP1 PDS5B PDSS1 PDXDC1 PDZK1 PDZK1P1 PEAK1 PECR
PELI1 PELI2 PELP1 PER1 PEX13 PEX14 PEX19 PEX2 PEX3 PEX39 PFAS PFDN1 PFDN6 PFKFB2 PGAM3P PGAP1 PGBD2 PGGHG PGM5 PGM5-AS1 PGM5P4 PGRMC2 PGS1 PHACTR2 PHACTR2-AS1
PHAF1 PHB1 PHB1P3 PHC1 PHC3 PHF1 PHF11 PHF12 PHF19 PHF20L1 PHF21A PHF5A PHF5AP5 PHF6 PHIP PHKA1 PHKBP1 PHLDA1 PHLDB2 PHLPP1 PHTF1 PHTF2 PI4K2B PI4KB PICALM
PIGC PIGHP1 PIGR PIGV PIH1D1 PIK3AP1 PIK3C2A PIK3C2B PIK3C3 PIK3CA PIK3CG PIK3R1 PIK3R5 PIKFYVE PIM1 PIM2 PIP4K2A PIP4P1 PIP5K1B PIR PITPNB PITPNC1 PITPNM2 PJA2 PKHD1
PKIA PKM PKP2P1 PLA1A PLA2G2C PLA2G4A PLA2G4E PLAA PLAC8 PLAGL1 PLAT PLB1 PLCB1 PLCD1 PLCD3 PLCE1 PLCG1 PLCH1 PLCL1 PLCL2 PLCXD2 PLD1 PLD2 PLEC PLEK
PLEKHA6 PLEKHA8 PLEKHF1 PLEKHG1 PLEKHH2 PLEKHH3 PLEKHM3 PLEKHS1 PLGLB2 PLGRKT PLK3 PLN PLPP6 PLPPR5 PLVAP PLXNA4 PLXNC1 PM20D2 PMAIP1 PMCH PNISR PNKD PNKP PNMA1 PNO1
PNP PNPLA1 PNPLA6 PNPT1 PNRC1 POC1B POC5 POGZ POLD3 POLE3 POLG2 POLI POLN POLR1A POLR1G POLR2B POLR2D POLR2G POLR3A POLR3GL POM121 POM121C POMT2 POSTN POU2F1
POU5F1P3 PPAN PPAN-P2RY11 PPARD PPARG PPFIA1 PPFIBP1 PPIAP24 PPIAP28 PPIAP43 PPIAP7 PPIL3 PPIL4 PPIL6 PPIP5K2 PPM1B PPM1D PPM1L PPM1M PPME1 PPOX PPP1R10 PPP1R12A PPP1R12B PPP1R13L
PPP1R16B PPP1R18 PPP1R1C PPP1R2 PPP1R2P4 PPP1R3B PPP1R3F PPP1R8P1 PPP2R2A PPP2R5A PPP2R5B PPP2R5C PPP2R5E PPP3CA PPP3CA-DT PPP3CB PPP3CC PPP3R1 PPP4R1 PPP4R2 PPP4R3B PPP6C PPT1 PPTC7 PPWD1
PQBP1 PRAG1 PRCD PRCP PRDM1 PRDM10 PRDM12 PRDM2 PRDM8 PRDX1 PRDX2P4 PREX1 PRF1 PRH1 PRIMPOL PRKACB PRKAR1A PRKAR2B PRKCA PRKCB PRKCH PRKCQ PRKCQ-AS1 PRKD1 PRKDC
PRKG1 PRKN PRKRA PRKX PRKXP1 PRLHR PROB1 PROM1 PRORP PROSER1 PRP4K PRPF3 PRPF38A PRPF39 PRPF40A PRR11 PRR13P1 PRR20A PRR20B PRR20C PRR29 PRR29-AS1 PRR4 PRR5L PRRC2B
PRRC2C PRRG2 PRRT1 PRSS1 PRSS2 PRSS23 PRSS3 PRSS53 PRTFDC1 PRTG PRUNE1 PRUNE2 PSEN2 PSIP1 PSMA1 PSMA2 PSMB1 PSMB2 PSMB8 PSMB9 PSMC1P7 PSMC6P2 PSMD1 PSMD14 PSMD4
PSMD5 PSME2P6 PSME4 PSTPIP1 PTAFR PTAR1 PTCD3 PTCH1 PTCH2 PTDSS1 PTEN PTGDR PTGER2 PTGER3 PTGER4 PTGES3 PTGIS PTK2 PTK2B PTMAP1 PTMAP3 PTOV1 PTP4A1 PTP4A2 PTPN1
PTPN11P3 PTPN14 PTPN2 PTPN22 PTPN4 PTPRA PTPRB PTPRC PTPRD PTPRE PTPRJ PTPRK PTPRO PTPRR PUDP PUM1 PUM2 PUM3 PURG PUS10 PVT1 PWP2 PXK PXN PXT1
PYGM PYHIN1 PYM1 QKI QNG1 QPCT QPRT QRICH2 QRSL1 QRSL1P1 QSER1 QSOX2 QTGAL QTMAN R3HDM1 RAB11A RAB11FIP1 RAB11FIP2 RAB14 RAB15 RAB18 RAB27A RAB2A RAB30 RAB31
RAB33A RAB35 RAB3GAP1 RAB3GAP2 RAB43 RAB4A RAB5A RAB7A RAB8B RABGAP1L RAD21 RAD21-AS1 RAD23B RAD23BP1 RAD50 RAD51B RAD51D RAET1E RALGAPA1 RALGAPA2 RALGPS1 RALGPS2 RALGPS2-AS1 RALYL RANBP2
RANBP3L RANBP9 RANP1 RAP1A RAP1B RAP1BL RAP1GDS1 RAP2B RAPGEF1 RAPGEF2 RAPGEF4 RAPGEF5 RAPGEF6 RARA RARG RASA1 RASA2 RASA3 RASAL2 RASEF RASGEF1B RASGRF2 RASGRP1 RASGRP2 RASGRP3
RASGRP4 RASSF2 RASSF3 RASSF5 RASSF6 RB1 RBBP4 RBBP5 RBFOX1 RBL2 RBM12 RBM17 RBM20 RBM23 RBM26 RBM27 RBM33 RBM39 RBM47 RBMS1 RBMS1P1 RBMS2 RBMS3 RBMX RBPMS
RBSN RCAN3 RCBTB1 RCBTB2 RCC2 RCHY1 RCL1 RCN1P2 RCN3 RCOR2P1 RCOR3 RCSD1 RDH10 RDUR REDIC1 REEP3 REEP5 REL REL-DT RELL1 RELL2 RELT REM2 REPS1 RERE
REREP3 RESF1 RET RETREG2 REV3L RFC1 RFFL RFT1 RFTN1 RFWD3 RFX2 RFX3 RFX5 RFX7 RFXANK RGCC RGL1 RGL2 RGL4 RGMB RGMB-AS1 RGPD1 RGPD2 RGPD3 RGPD4
RGPD5 RGPD6 RGPD8 RGR RGS1 RGS16 RGS2 RGS3 RGS6 RGS9 RHBDD1 RHBDD3 RHBDF2 RHBDL3 RHCE RHD RHOBTB1 RHOBTB3 RHOF RHOH RHOQ RIC1 RIC8B RICTOR RIMS2
RIN3 RIOK1 RIOK2 RIOK3 RIPOR1 RIPOR2 RLF RLN1 RMC1 RMI1 RMI2 RMND5A RN7SK RNASE1 RNASE4 RNASE6 RNASEH2B RNASEL RNASET2 RND1 RNF111 RNF115 RNF121 RNF122 RNF125
RNF144A RNF145 RNF146 RNF149 RNF157 RNF168 RNF175 RNF19A RNF19B RNF214 RNF216 RNF217 RNF222 RNF38 RNF43 RNF7 RNF8 RNFT2 RNGTT RNLS RNU1-15P RNU2-2 RNU4-7P RNU5A-1 RNU5B-1
RNU5D-1 RNU5E-1 RNU5F-1 RNVU1-1 ROBO1 ROBO2 ROCK1 ROM1 RORA ROS1 RPA1 RPA3P1 RPAP2 RPAP3 RPGRIP1 RPH3A RPL10P12 RPL12P18 RPL12P7 RPL13AP3 RPL13AP8 RPL15 RPL15P17 RPL17 RPL17P22
RPL17P25 RPL17P3 RPL18AP3 RPL18AP4 RPL21P105 RPL21P106 RPL21P11 RPL21P128 RPL21P17 RPL21P19 RPL22P19 RPL23AP45 RPL23AP47 RPL23AP53 RPL23AP64 RPL23AP77 RPL23P7 RPL26 RPL27P11 RPL29P15 RPL29P28 RPL31P10 RPL31P18 RPL31P28 RPL31P44
RPL31P45 RPL31P50 RPL32 RPL32P18 RPL32P23 RPL32P3 RPL34P3 RPL35AP RPL36AP48 RPL36AP7 RPL4 RPL41 RPL41P2 RPL41P5 RPL5P6 RPL6P14 RPL6P16 RPL6P4 RPL7 RPL7AP32 RPL7AP34 RPL7AP54 RPL7L1 RPL7P2 RPL7P50
RPL9P25 RPL9P8 RPLP1P1 RPP14 RPP38 RPRD2 RPS10P12 RPS10P22 RPS10P9 RPS12 RPS12P29 RPS12P8 RPS14P3 RPS15AP2 RPS15AP24 RPS16P1 RPS16P5 RPS17 RPS17P3 RPS18 RPS19P3 RPS20P14 RPS24 RPS25 RPS26P16
RPS26P8 RPS28 RPS2P17 RPS2P20 RPS2P32 RPS2P33 RPS2P37 RPS3AP55 RPS3AP6 RPS3P6 RPS6KA2 RPS6KA3 RPS6KA5 RPS6P1 RPS6P17 RPS7P15 RPS8P10 RPSAP18 RPSAP49 RPSAP50 RPTOR RRAGC RRAGD RRAS2 RRM2
RRM2B RRS1 RSAD2 RSBN1 RSL24D1 RSPH3 RSPO2 RSRC1 RSRP1 RTKN2 RTN4 RTN4IP1 RTRAF RUBCN RUBCNL RUFY2 RUFY3 RUNDC1 RUNX1 RUNX1-IT1 RUNX1T1 RUNX2 RUNX3 RUVBL1 RXFP2
RXRB RXYLT1 RYBP RYK RYR1 S100A11 S100A3 S100A4 S100A5 S100A6 S100P S100PBP S1PR1 SAC3D1 SACM1L SACS SAE1 SALL3 SAMD13 SAMD14 SAMD3 SAMD4A SAMHD1 SAMSN1 SAP30
SAR1B SARAF SASH1 SASS6 SATB1 SATB2 SAXO6 SAYSD1 SBF2 SBF2-AS1 SC5D SCAF8 SCAI SCAND2P SCARNA16 SCARNA5 SCARNA6 SCD SCFD2 SCG3 SCGB1A1 SCML4 SCOC SCP2 SCPEP1
SCRG1 SCRN2 SDCBP SDCCAG8 SDE2 SDHCP5 SEC11A SEC11C SEC14L2 SEC16B SEC22B SEC22C SEC24A SEC24D SEC31A SEC31B SEC61A2 SEC63 SECISBP2L SEL1L SEL1L3 SELE SELENBP1 SELENOS SELL
SELP SELPLG SEM1 SEMA4D SENP3 SENP8 SEPHS1 SEPSECS SEPSECS-DT SEPTIN11 SEPTIN2 SEPTIN6 SEPTIN7P14 SEPTIN9 SERBP1 SERINC5 SERPINB1 SERPINB10 SERPINB8 SERPINB9P1 SERTAD2 SESN1 SESN2 SESTD1 SETBP1
SETD1B SETD2 SETD3 SETD4 SETD7 SETDB1 SETP20 SEZ6 SF1 SF3B1 SF3B2 SF3B3 SFMBT1 SFMBT2 SFR1 SFRP2 SFT2D2 SFTPB SFXN1 SFXN4 SGK1 SGK3 SGMS1 SGTB SH2B3
SH2D1A SH2D7 SH3BGRL3 SH3BP5 SH3GL1P1 SH3GL1P3 SH3GLB1 SH3KBP1 SH3RF1 SH3RF3 SHC4 SHF SHFL SHISAL2A SHLD1 SHLD2 SHOC2 SHOX2 SHQ1 SHQ1P1 SHTN1 SIAH2 SIK3 SIKE1 SIM1
SIM2 SIMC1 SINHCAF SIPA1L1 SIPA1L2 SIRPG SIRT4 SIX6 SKA2 SKAP1 SKAP2 SKIDA1 SLA SLAIN1 SLAIN2 SLAMF1 SLAMF6 SLC10A1 SLC10A7 SLC11A2 SLC12A3 SLC12A6 SLC14A2 SLC15A4 SLC16A1
SLC16A10 SLC16A6 SLC16A6P1 SLC16A7 SLC17A5 SLC17A7 SLC18A1 SLC18B1 SLC1A1 SLC1A7 SLC20A2 SLC22A3 SLC23A3 SLC24A2 SLC25A13 SLC25A15 SLC25A1P5 SLC25A25 SLC25A26 SLC25A30 SLC25A3P1 SLC25A4 SLC26A4 SLC26A4-AS1 SLC26A8
SLC27A4 SLC28A3 SLC29A1 SLC2A14 SLC2A3 SLC2A3P2 SLC2A7 SLC30A10 SLC30A4 SLC30A7 SLC31A1 SLC35A2 SLC35A3 SLC35B1 SLC35B2 SLC35D1 SLC35D4 SLC35F2 SLC35F3 SLC35G3 SLC37A1 SLC37A3 SLC38A1 SLC38A11 SLC38A2
SLC38A6 SLC39A10 SLC39A14 SLC39A7 SLC3A2 SLC44A4 SLC45A4 SLC49A4 SLC4A10 SLC4A4 SLC4A8 SLC4A9 SLC52A1 SLC5A12 SLC5A6 SLC60A1 SLC6A15 SLC71A1 SLC7A11 SLC7A6 SLC9A6 SLC9A7 SLC9A9 SLC9B2 SLCO3A1
SLFN14 SLFN5 SLIT1 SLITRK1 SLMAP SLTM SLX1A SLX1B SLX4IP SMAD2 SMAD3 SMAD4 SMAD7 SMAD9 SMAP1 SMAP2 SMARCA2 SMARCC1 SMC4 SMC6 SMCHD1 SMCO1 SMCO2 SMG1 SMG1P1
SMG1P2 SMG1P5 SMG1P7 SMG6 SMIM14 SMIM19 SMNP SMOX SMPD3 SMTNL2 SMYD3 SNAPC1 SNAPC5 SND1 SNED1 SNHG1 SNHG10 SNHG20 SNHG32 SNORA19 SNORA31 SNORA33 SNORA37 SNORA50C SNORA79
SNORA7B SNORD100 SNORD101 SNORD11 SNORD14C SNORD14D SNORD14E SNORD16 SNORD18A SNORD18B SNORD18C SNORD22 SNORD25 SNORD26 SNORD27 SNORD28 SNORD29 SNORD30 SNORD31 SNORD37 SNORD48 SNORD52 SNORD56B SNORD58A SNORD59A
SNRK SNRNP27 SNRPA1 SNRPD2P2 SNRPEP2 SNTB1 SNTN SNUPN SNX10 SNX15 SNX16 SNX29 SNX32 SNX33 SNX5 SNX6 SNX7 SNX9 SOAT1 SOCS2 SOCS2-AS1 SOD2 SONP1 SORBS2 SORBS3
SORCS3 SOS1 SOS2 SOX2-OT SOX4 SOX5 SP100 SP140 SP140L SP4 SP6 SPAAR SPACA5 SPACA5B SPAG1 SPAG6 SPAG9 SPATA13 SPATA21 SPATA24 SPATA3 SPATA3-AS1 SPATA6 SPATA6L SPATS2L
SPCS3 SPECC1L SPEF2 SPEN SPEN-AS1 SPG11 SPICP1 SPIDR SPINK5 SPMIP2 SPOCK1 SPOCK2 SPOP SPOPL SPPL2A SPPL3 SPRED2 SPRING1 SPRY1 SPTBN1 SPTLC1 SPTLC2 SPTY2D1 SPZ1 SRBD1
SREBF2 SREK1IP1 SRGAP1 SRGAP2 SRGAP2B SRGAP2C SRGN SRI SRP14P1 SRP19 SRP9P1 SRPK1 SRPK2 SRSF12 SRSF2 SRSF3 SRSF5 SS18 SSBP2 SSBP3 SSH2 SSR4P1 ST13P21 ST3GAL1 ST6GAL1
ST6GALNAC3 ST7 ST7L ST8SIA4 ST8SIA6 STAG1 STAG2 STAG3L2 STAM STAMBPL1 STAP1 STARD10 STARD13 STARD3NL STAT1 STAT3 STAT4 STAT5A STAT5B STAT6 STAU1 STAU2 STBD1 STEAP1 STEAP2
STIM2 STIP1 STK17A STK17B STK24 STK26 STK3 STK35 STK38 STK38L STK39 STK4 STKLD1 STN1 STON1-GTF2A1L STPG4 STRADB STRIP2 STRN3 STS STT3B STUM STX11 STX16 STX17-DT
STX18 STX19 STX3 STX5 STX6 STX7 STXBP4 STXBP5 STXBP5-AS1 STXBP5L STYXL2 SUCLA2P1 SUCO SUGCT SUGT1P3 SULF1 SULT1A3 SULT1A4 SULT1B1 SUMO1P1 SUMO4 SUN1 SUPT3H SUPT4H1 SUPV3L1
SURF1 SURF2 SURF4 SUSD1 SUV39H1 SV2A SV2C SVIL SVIL2P SVOPL SWAP70 SWT1 SYNE1 SYNE2 SYNGAP1 SYNJ2 SYNJ2BP SYNRG SYPL1 SYT7 SYTL1 SYTL2 SYTL3 TAB2 TACC1
TAF1 TAF6 TAF6L TAF8 TAFA1 TAFA2 TAGAP TANC1 TANGO6 TANK TAP1 TAP2 TAPBPL TAPT1 TAPT1-AS1 TARBP1 TARBP2 TARP TARS3 TAS2R14 TAS2R18P TAS2R4 TAS2R42 TAS2R5 TAS2R67P
TAS2R6P TASL TATDN1P1 TBC1D1 TBC1D10A TBC1D15 TBC1D17 TBC1D22B TBC1D2B TBC1D32 TBC1D3B TBC1D3C TBC1D3F TBC1D3G TBC1D4 TBC1D9 TBCA TBCEL TBCK TBK1 TBL1X TBL1XR1 TBP TBX19 TBXAS1
TC2N TCAF1 TCAF1P1 TCAF2 TCAF2P1 TCEANC2 TCF12 TCF20 TCF4 TCF7L2 TDP1 TDRD7 TEC TECRP1 TENM2 TENM3 TENT4B TENT5C TERC TESK2 TESPA1 TET1 TET2 TEX14 TEX2
TFB2M TFCP2 TFPI TG TGFB1 TGFBR2 TGFBR3 TGIF1 TGS1 THADA THAP12 THAP6 THAP9 THEMIS THRA THSD7A THYN1 TIA1 TIAM1 TIAM2 TIE1 TIFA TIGIT TIMD4 TIMM8AP1
TIMM9 TIPARP TIPIN TIPRL TJP1 TJP2 TK2 TLCD2 TLCD5 TLE1 TLE4 TLK1 TLNRD1 TLR1 TLR10 TLR2 TLR8-AS1 TM2D1 TM2D2 TM9SF3 TMBIM1 TMC5 TMCC2 TMCO2 TMEM100
TMEM106B TMEM107 TMEM116 TMEM123 TMEM130 TMEM131 TMEM131L TMEM132C TMEM135 TMEM140 TMEM156 TMEM167A TMEM168 TMEM169 TMEM17 TMEM174 TMEM179B TMEM181 TMEM184A TMEM184B TMEM192 TMEM207 TMEM217 TMEM222 TMEM223
TMEM243 TMEM244 TMEM245 TMEM247 TMEM255A TMEM260 TMEM267 TMEM272 TMEM50A TMEM50B TMEM52B TMEM59 TMEM60 TMEM63A TMEM64 TMEM65 TMEM68 TMEM69 TMEM70 TMEM71 TMEM78 TMEM88 TMF1 TMOD1 TMOD2
TMPO TMPRSS11D TMPRSS11E TMSB10 TMSB4X TMSB4XP4 TMX3 TMX4 TNF TNFAIP3 TNFAIP8 TNFRSF10A TNFRSF10A-DT TNFRSF10D TNFRSF11A TNFRSF13B TNFRSF1B TNFRSF8 TNFSF10 TNFSF12 TNFSF12-TNFSF13 TNFSF13 TNFSF14 TNFSF4 TNFSF8
TNIK TNIP1 TNIP3 TNKS2 TNNI3K TNPO1 TNPO3 TNR TNRC6B TNS4 TNXB TOB1 TOB1-AS1 TOGARAM1 TOGARAM2 TOMM20L TOMM34 TOP1 TOP3A TOPORS TOX TOX2 TP53 TP53BP2 TP53INP1
TP63 TPK1 TPM1 TPM3 TPM4 TPMT TPO TPP2 TPRG1 TPT1 TPTEP1 TPTEP2 TRA2A TRA2B TRABD2A TRAC TRADD TRAF1 TRAF3 TRAF3IP2-AS1 TRAF3IP3 TRAF5 TRAFD1 TRAJ1 TRAJ10
TRAJ11 TRAJ12 TRAJ13 TRAJ14 TRAJ15 TRAJ16 TRAJ17 TRAJ18 TRAJ19 TRAJ2 TRAJ20 TRAJ21 TRAJ22 TRAJ23 TRAJ24 TRAJ25 TRAJ26 TRAJ27 TRAJ28 TRAJ29 TRAJ3 TRAJ30 TRAJ31 TRAJ32 TRAJ33
TRAJ34 TRAJ35 TRAJ36 TRAJ37 TRAJ38 TRAJ39 TRAJ4 TRAJ40 TRAJ41 TRAJ42 TRAJ43 TRAJ44 TRAJ45 TRAJ46 TRAJ47 TRAJ48 TRAJ49 TRAJ5 TRAJ50 TRAJ51 TRAJ52 TRAJ53 TRAJ54 TRAJ55 TRAJ56
TRAJ57 TRAJ58 TRAJ59 TRAJ6 TRAJ60 TRAJ61 TRAJ7 TRAJ8 TRAJ9 TRAK2 TRANK1 TRAPPC10 TRAT1 TRAV12-2 TRAV13-1 TRAV13-2 TRAV14DV4 TRAV20 TRAV21 TRAV22 TRAV23DV6 TRAV24 TRAV25 TRAV26-1 TRAV8-4
TRAV8-7 TRAV9-2 TRBC1 TRBC2 TRBD1 TRBD2 TRBJ1-1 TRBJ1-2 TRBJ1-3 TRBJ1-4 TRBJ1-5 TRBJ1-6 TRBJ2-1 TRBJ2-2 TRBJ2-2P TRBJ2-3 TRBJ2-4 TRBJ2-5 TRBJ2-6 TRBJ2-7 TRBV14 TRBV15 TRBV16 TRBV17 TRBV18
TRBV19 TRBV3-1 TRBV30 TRBV4-2 TRBV5-1 TRBV5-4 TRBV6-1 TRBV6-2 TRBV7-1 TRBV7-2 TRDC TRDMT1 TRDV1 TRDV2 TRDV3 TREML2 TREML3P TRERF1 TRGC2 TRGV1 TRGV2 TRGV3 TRGV4 TRGV5 TRGV5P
TRGV6 TRGV7 TRHDE TRIB1 TRIM14 TRIM16 TRIM2 TRIM22 TRIM27 TRIM33 TRIM38 TRIM5 TRIM59 TRIM69 TRIO TRIP12 TRIP4 TRMEP1 TRMO TRMT13 TRNAL47P TRPA1 TRPA2P TRPC4 TRPM3
TRPS1 TRRAP TRUB1 TRUB2 TSC22D2 TSHB TSHR TSHZ1 TSHZ2 TSLIG1 TSLIG3A TSLIG3B TSNAX TSPAN14 TSPAN2 TSPAN5 TSPEAR TSPOAP1 TTC13 TTC21B TTC32 TTC39B TTC39C TTC41P TTC7A
TTC9 TTC9C TTF1 TTF2 TTN TUBA5P TUBB TUBD1 TUBG2 TULP4 TUT1 TUT4 TUT7 TVP23C TXK TXLNB TXN TXNDC11 TXNDC12 TXNDC16 TXNDC9P1 TXNIP TXNP4 TXNP5 TXNRD1
UACA UBA3 UBA52P1 UBAC1 UBAC2 UBALD2 UBASH3A UBASH3B UBBP1 UBC UBE2D2 UBE2D3 UBE2E3 UBE2G1 UBE2H UBE2J1 UBE2K UBE2Q2P1 UBE2R2 UBE2W UBL3 UBQLN1 UBR2 UBR5 UBTD2
UBXN1 UBXN10 UBXN11 UCP2 UCP3 UFC1 UFD1 UFM1 UFSP2 UGCG UGP2 UHRF2 ULK4 ULK4P1 UMODL1 UNC45A UNC5C UNC5D UNC79 UNK UPP1 UQCC3 UROD USF3 USP1
USP15 USP20 USP21 USP22 USP24 USP25 USP3 USP32 USP35 USP36 USP37 USP42 USP44 USP45 USP46 USP46-DT USP49 USP54 USP7 USPL1 UST UTRN UTS2B UVRAG UXS1
VAMP1 VAMP2 VAMP4 VANGL2 VAPA VAPB VAV3 VCAM1 VCF2 VCL VCPIP1 VDAC1 VDAC2P2 VDAC2P3 VEPH1 VGLL4 VIM VIPR1 VIRMA VKORC1 VKORC1P2 VMP1 VNN2 VNN3P VOPP1
VPS11 VPS13B VPS13C VPS13D VPS37B VPS41 VPS45 VPS52 VPS54 VPS8 VSIG4 VTI1A VWA8 VWF VXN WASF2 WASH2P WASH3P WASHC3 WASHC4 WASHC5 WASL WDFY1 WDFY2 WDFY4
WDR11 WDR12 WDR25 WDR26 WDR33 WDR35 WDR37 WDR44 WDR46 WDR48 WDR7 WDR70 WDR74 WDR77 WDR81 WDR82 WDR82P2 WDR83 WDR83OS WDR89 WDSUB1 WEE1 WFDC21P WHAMM WHAMMP2
WHAMMP3 WHRN WIPF1 WIPI1 WLS WNK1 WRAP53 WRN WSB1 WWC3 WWOX WWP1 XBP1 XBP1P1 XDH XPO1 XPO6 XPO7 XPOT XPR1 XRCC4 XRCC5 XRN2 XTBD1 XYLT1
YAE1 YARS1 YBX3 YES1 YIPF1 YIPF4 YIPF5 YJU2 YOD1 YPEL1 YPEL2 YTHDF3 YWHAB YWHAQ YY1 ZBED2 ZBP1 ZBTB1 ZBTB12 ZBTB16 ZBTB17 ZBTB18 ZBTB2 ZBTB20 ZBTB21
ZBTB25 ZBTB3 ZBTB32 ZBTB33 ZBTB38 ZBTB41 ZBTB44-DT ZBTB5 ZC3H10 ZC3H12D ZC3H13 ZC3H3 ZC3H4 ZC3H7A ZC3HAV1 ZC3HAV1L ZCCHC14 ZCCHC2 ZCCHC3 ZCCHC7 ZDHHC14 ZDHHC19 ZDHHC2 ZDHHC20 ZDHHC23
ZEB1 ZEB1-AS1 ZEB2 ZFAND5 ZFAND6 ZFP36L1 ZFP36L2 ZFP64 ZFP91 ZFP91-CNTF ZFPM2 ZFX ZFYVE1 ZFYVE28 ZGRF1 ZIC2 ZKSCAN8 ZMAT3 ZMIZ1 ZMPSTE24 ZMYM4 ZMYM6 ZMYND8 ZNF180 ZNF184
ZNF202 ZNF207 ZNF217 ZNF267 ZNF280C ZNF285BP ZNF292 ZNF295-AS1 ZNF30 ZNF318 ZNF326 ZNF345 ZNF358 ZNF365 ZNF384 ZNF407 ZNF436 ZNF438 ZNF445 ZNF451 ZNF516 ZNF516-DT ZNF592 ZNF596 ZNF608
ZNF609 ZNF638 ZNF644 ZNF646 ZNF652 ZNF658 ZNF668 ZNF687 ZNF704 ZNF705A ZNF706 ZNF740 ZNF770 ZNF774 ZNF790 ZNF792 ZNF80 ZNF821 ZNF827 ZNF831 ZNF852 ZNF860 ZNG1A ZNG1B ZNG1C
ZNG1E ZNG1F ZNRF2 ZNRF2P1 ZNRF3 ZPBP2 ZPLD1 ZRANB2 ZRSR2P1 ZSCAN10 ZSCAN16 ZSWIM5 ZSWIM7 ZW10 ZWILCH
